(E)-6-(3,4-dihydroxystyryl)-3,4-dihydroxy-2H-pyran-2-one (cpd33980) in ModelSEED biochemistry

formula C13H9O6, charge -1, mass 261.21; SMILES O=c1cc(/C=C/c2ccc(O)c(O)c2)oc([O-])c1O; InChIKey XYGKIKYZFDKWAI-HNQUOIGGSA-M

Synonyms: 3-hydroxyhispidin; fungal luciferin

MetaCyc CPD-20572

Formed in:
- NADPH + O2 + H+ + 2-[2-(3,4-dihydroxyphenyl)ethenyl]-6-hydroxy-pyran-4-one => H2O + NADP + (E)-6-(3,4-dihydroxystyryl)-3,4-dihydroxy-2H-pyran-2-one (rxn45603)
Consumed in:
- O2 + H+ + (E)-6-(3,4-dihydroxystyryl)-3,4-dihydroxy-2H-pyran-2-one => 4-[(E)-2-(3,4-dihydroxyphenyl)ethenyl]-1,7-dihydroxy-2,3,5-trioxabicyclo[2.2.2]oct-7-en-6-one (rxn41047)